Organism: Homo sapiens
Source: PhosphoSitePlus regulatory sites

Modified sites with a known effect (5):
- T258 phosphorylation: VTGIQHLtSDSDSEV | function: molecular association, regulation | protein binding: VAPB (induced) | PMID 35019937
- S259 phosphorylation: TGIQHLTsDSDSEVY | function: molecular association, regulation; phosphorylation | protein binding: VAPB (induced) | note: induces phosphorylation at S269 | PMID 35019937
- S261 phosphorylation: IQHLTSDsDSEVYCD | function: molecular association, regulation; phosphorylation | protein binding: VAPB (induced) | note: induces phosphorylation at S269 | PMID 35019937
- S263 phosphorylation: HLTSDSDsEVYCDSM | function: molecular association, regulation; phosphorylation | protein binding: VAPB (induced) | note: induces phosphorylation at S269 | PMID 35019937
- S269 phosphorylation: DSEVYCDsMEQFGQE | function: molecular association, regulation | protein binding: VAPB (disrupted) | PMID 35019937

Protein: ACBD5 (acyl-CoA binding domain containing 5)
Protein type: Lipid-binding; Membrane protein, integral
UniProt: Q5T8D3-2
